Coenzyme A biosynthesis in Pasteurella multocida (strain Pm70)

Class: Cofactor biosynthesis

Sub-pathway: CoA from (R)-pantothenate
Step 1 of 5: Pantothenate kinase, gene coaA (PM1747), UniProt P57967, EC 2.7.1.33
  (R)-pantothenate + ATP = (R)-4'-phosphopantothenate + ADP + H(+) [RHEA:16373]
  Location: Cytoplasm
Step 4 of 5: Phosphopantetheine adenylyltransferase, gene coaD (PM1304), UniProt Q9CLD4, EC 2.7.7.3
  (R)-4'-phosphopantetheine + ATP + H(+) = 3'-dephospho-CoA + diphosphate [RHEA:19801]
  Cofactors: Mg(2+)
  Location: Cytoplasm
  Function: Reversibly transfers an adenylyl group from ATP to 4'-phosphopantetheine, yielding dephospho-CoA (dPCoA) and pyrophosphate.
  Evidence for the pathway: by sequence model
Step 5 of 5: Dephospho-CoA kinase, gene coaE (PM0088), UniProt Q9CPF5, EC 2.7.1.24
  3'-dephospho-CoA + ATP = ADP + CoA + H(+) [RHEA:18245]
  Location: Cytoplasm
  Function: Catalyzes the phosphorylation of the 3'-hydroxyl group of dephosphocoenzyme A to form coenzyme A.
  Evidence for the pathway: by sequence model
